ssc-miR-126-5p
Sus scrofa, miRTarBase

Content: experimentally tested microRNA to target interactions; genes are those of the organism named

Repressed targets with strong evidence (1):
- FSHR (follicle stimulating hormone receptor): Luciferase reporter assay; PMID 27222597
